Caption: Cellular pathways to Aβ production and regulation of its clearance. In neuronal cells, proteolytic processing of the APP occurs via the major nonamyloidogenic pathway involving an α‐secretase. It cleaves APP within the Aβ sequence and produces an N‐terminal soluble ectodomain sAPPα and a membrane‐bound fragment, which is, in turn, cleaved by the γ‐secretase complex. This cleavage generates the AICD and a short peptide p3 of unknown function. A minor amyloidogenic pathway begins with APP cleavage by β‐secretase (BACE), which releases an N‐terminal soluble ectodomain sAPPβ and a C‐terminal fragment, which after cleavage by γ‐secretase generates Aβ and AICD. sAPPα and sAPPβ have neuroprotective properties, and Aβ has physiological roles and its action is terminated mainly by NEP or other ADEs. Due to its propensity to aggregate, Aβ can also form oligomers, which are toxic and cause neuronal cell death. Amyloid plaques formed from Aβ in a complex with other proteins are a hallmark of AD. The AICD produced in the α‐secretase pathway is mainly cytosolic and can be cleaved by IDE or caspases. AICD produced in the amyloidogenic pathway binds a stabilizing factor Fe65 and translocates to the nucleus where, together with a histone acetyl transferase Tip60 and other regulatory factors, binds to the promoters of a variety of genes, including NEP and TTR, up‐regulating their expression. Both NEP and TTR are involved in amyloid clearance
Paper: Targeting amyloid clearance in Alzheimer's disease as a therapeutic strategy. Natalia N. Nalivaeva, et al. Br J Pharmacol. 2019 Sep;176(18):3447-3463. PMC6715594, F1
Pathway figure: Cellular pathways to AB production and regulation of its clearance
